Pathway: biotin biosynthesis
Organism: Staphylococcus aureus (strain USA300 / TCH1516)

Class: Cofactor biosynthesis

Sub-pathway: biotin from 7,8-diaminononanoate
Step 2 of 2: Biotin synthase, gene bioB (USA300HOU_2409), UniProt A8YYH5, EC 2.8.1.6
  (4R,5S)-dethiobiotin + (sulfur carrier)-SH + 2 reduced [2Fe-2S]-[ferredoxin] + 2 S-adenosyl-L-methionine = (sulfur carrier)-H + biotin + 2 5'-deoxyadenosine + 2 L-methionine + 2 oxidized [2Fe-2S]-[ferredoxin] [RHEA:22060]
  Cofactors: [4Fe-4S] cluster, [2Fe-2S] cluster
  Evidence for the pathway: by sequence model
